A KEGG ortholog group

Reactions catalysed:
* 1-Phosphatidyl-D-myo-inositol + H2O <=> Inositol 1-phosphate + 1,2-Diacyl-sn-glycerol (R03332)

Pathways:
* Inositol phosphate metabolism (map00562)
* Metabolic pathways (map01100)

Functional classification:
* Enzymes > 4. Lyases > 4.6  Phosphorus-oxygen lyases > 4.6.1  Phosphorus-oxygen lyases (only sub-subclass identified to date) > 4.6.1.13  phosphatidylinositol diacylglycerol-lyase

This ortholog is 1-phosphatidylinositol phosphodiesterase.
KEGG ortholog K01771
Symbol: plc
EC: 4.6.1.13

Genes in model organisms:
* Danio rerio (zebrafish): 100000275, si:dkey-152b24.7, si:dkey-152b24.6, si:dkey-266f7.9

Cross-references:
* GO: 0004436

References:
* Henner DJ et al. Sequence of the Bacillus thuringiensis phosphatidylinositol specific phospholipase C. Nucleic Acids Res 16:10383 (1988) PMID:3194218
